Relations of Homo sapiens TTC41P in Comparative Toxicogenomics Database, through Pathway Commons

TTC41P is affected by (+)-catechin [PMID 24763279]; aflatoxin B1 [PMID 27153756]; sodium arsenite [PMID 34032870].